Target: AEBP1
Organism: Homo sapiens
Identifier: Q8IUX7
Protein name: Adipocyte enhancer-binding protein 1

Regulation collected from pathway and interaction resources:
1. MAPK1 (Mitogen-activated protein kinase 1) activates AEBP1 [SIGNOR, iPTMnet; PMID 15654748]
2. E2F4 (Transcription factor E2F4) regulates transcription of AEBP1 [HTRIdb; PMID 17531812]
3. Transcription factors without a cited paper, each regulates transcription of AEBP1: CEBPA [PAZAR, RegNetwork, TRED, DoRothEA confidence A]
4. Phosphorylation at Thr621 by MAPK1 [SIGNOR; PMID 15654748]

Intercellular roles and location: adhesion, ecm, extracellular, intracellular, receptor, secreted, secreted enzyme, secreted peptidase